Gh (MGI:MGI:95707)
Organism: Mus musculus
Type: Gene Ontology causal activity model

Annotated activities:
- Gh has growth hormone receptor binding; input Ghr [physical interaction: PMID 10556780]
- Gh has growth hormone receptor binding [sequence orthology: GO_REF:0000008]
- Gh acts causally upstream of or within positive regulation of D-glucose transmembrane transport [sequence orthology: GO_REF:0000008]
- Gh acts causally upstream of or within regulation of intracellular steroid hormone receptor signaling pathway [sequence orthology: GO_REF:0000008]
- Gh acts causally upstream of or within positive regulation of multicellular organism growth [genetic interaction: PMID 16467156]
- Gh acts causally upstream of or within response to food [direct assay: PMID 16513828]
- Gh acts causally upstream of or within cellular response to insulin stimulus (occurs in pituitary gland) [direct assay: PMID 16513828]
Other statements:
- Gh (located in extracellular region (part of plasma)) [direct assay: PMID 7664670]
- Gh (located in extracellular region (part of serum)) [direct assay: PMID 15985453]
- Gh (located in nucleus (part of embryo)) [direct assay: PMID 9144201]
- Gh (located in plasma membrane (part of embryo)) [direct assay: PMID 9144201]
- Gh (located in secretory granule (part of somatotropin secreting cell; part of adenohypophysis pars anterior)) [direct assay: PMID 1329576]
- Gh (located in trans-Golgi network (part of embryo)) [direct assay: PMID 9144201]